A drug group

## Class
- Antiparasitic
- DG01884  Imidazole antiprotozoal
- Metabolizing enzyme substrate
- DG01638  CYP2A6 substrate
- Metabolizing enzyme inhibitor
- DG01643  CYP2C9 inhibitor

The drug group described above: Metronidazole
KEGG drug group DG00006

## Members
- D00409  Metronidazole (JP19/USP/INN)  <JP/US>
- D05016  Metronidazole hydrochloride (USAN)
- D05017  Metronidazole phosphate (USAN)
- D08214  Metronidazole benzoate (USP)

## Comment
- ATC code: A01AB17 D06BX01 G01AF01 J01XD01 P01AB01
